Relations of Homo sapiens PICALM in Comparative Toxicogenomics Database, through Pathway Commons
Pathway Commons computed the links between genes from records about chemicals. Many just mean that two genes share a chemical or a treatment in the cited papers.

PICALM has its expression controlled by INS [PMID 28628672]; NAT10 [PMID 35877022]; NOG [PMID 27188386].
PICALM has its state changed by OGA.
PICALM is affected by (-)-epigallocatechin 3-gallate [PMID 22079256]; 1-chloro-2,4-dinitrobenzene [PMID 17374397]; 1-nitropyrene [PMID 19041380]; 17beta-estradiol [PMID 22574217]; 17beta-hydroxy-5alpha-androstan-3-one [PMID 29581250]; 2,2',4,4'-Tetrabromodiphenyl ether [PMID 31675489]; 2,4-dibromophenyl 2,4,6-tribromophenyl ether [PMID 31675489]; 3-isobutyl-1-methyl-7H-xanthine [PMID 28628672]; 4,4'-sulfonyldiphenol [PMID 28628672]; Bisphenol B [PMID 34186270]; CGP 52608 [PMID 28238834]; L-BMAA [PMID 27796937]; N(alpha)-methyl-L-tryptophan [PMID 31054353]; acetylsalicylic acid [PMID 11906190]; all-trans-retinoic acid [PMID 33167477]; aristolochic acid A [PMID 33212167]; benzo[a]pyrene diol epoxide I [PMID 19150397]; bisphenol A [PMID 20678512, 29275510, 33376534, 34186270]; bisphenol F [PMID 34186270]; caffeine [PMID 35688186]; copper(II) oxide [PMID 25470785]; coumarin [PMID 35688186]; coumestrol [PMID 19167446]; dexamethasone [PMID 28628672]; dorsomorphin [PMID 27188386].
PICALM is affected by doxorubicin [PMID 29803840]; enzyme inhibitor [PMID 23301498]; eugenol [PMID 17374397]; folic acid [PMID 21867686]; fulvestrant [PMID 31601247]; hydrogen peroxide [PMID 18951874]; indometacin [PMID 28628672]; ivermectin [PMID 32959892]; methylmercury chloride [PMID 26272509, 27188386]; nickel sulfate [PMID 16780908, 17374397]; potassium chromate [PMID 22079256]; sunitinib [PMID 31533062]; testosterone enanthate [PMID 17440010]; tetrahydropalmatine [PMID 20109541]; theophylline [PMID 18951874]; trichostatin A [PMID 28542535]; valproic acid [PMID 23179753, 28001369, 29154799].
PICALM is in a complex with RORA.